TRNA modification in Yersinia pestis bv. Antiqua (strain Angola)

Class: tRNA modification

Member: tRNA-cytidine(32) 2-sulfurtransferase, gene ttcA (YpAngola_A2206), UniProt A9R8Q5, EC 2.8.1.-
  cytidine(32) in tRNA + S-sulfanyl-L-cysteinyl-[cysteine desulfurase] + AH2 + ATP => 2-thiocytidine(32) in tRNA + L-cysteinyl-[cysteine desulfurase] + A + AMP + diphosphate + H(+) [RHEA:57048]
  Cofactors: Mg(2+), [4Fe-4S] cluster
  Location: Cytoplasm
  Evidence for the pathway: by sequence model
